acetone hydrazone
Rattus norvegicus, Comparative Toxicogenomics Database, MeSH C066837

Effects on cell and tissue processes:
- acetone hydrazone inhibits the reaction [Potassium results in increased vasoconstriction], in Mesenteric Arteries (PMID 2422484)
